Kinetic measurements of one enzymatic reaction
Cavia porcellus: carbonyl reductase (NADPH) (EC 1.1.1.184). Source: Purification and characterization of a novel pyrazole-sensitive carbonyl reductase in guinea pig lung (PMID 6753749).
  - forward direction; tissue lung; rate law Michaelis-Menten; pH 6, 25 °C; Vmax 0.0001265 katal g^-1, Km(4-Benzoylpyridine) 0.00024 M, concentration(NADPH) 8e-05 M
Homo sapiens: carbonyl reductase (NADPH) (EC 1.1.1.184), CBR1 (P16152). Source: Expression, crystallization and preliminary crystallographic analysis of human carbonyl reductase (PMID 7990149).
  - forward direction; tissue placenta; rate law Michaelis-Menten; recombinant; pH 7; concentration(NADPH) 5e-05 M, Km(4-Benzoylpyridine) 0.0003 M, kcat 5.2 s^-1
Homo sapiens: carbonyl reductase (NADPH) (EC 1.1.1.184), CBR1 (P16152). Source: Properties and tissue distribution of mouse monomeric carbonyl reductase (PMID 9743262).
  - forward direction; tissue liver; rate law Michaelis-Menten; recombinant; pH 7, 25 °C; concentration(NADPH) 7.5e-05 M, Km(4-Benzoylpyridine) 0.0002 M, Vmax 9.667e-05 mol s^-1 g^-1
Homo sapiens: 3alpha-hydroxysteroid dehydrogenase (A-specific) (EC 1.1.1.213), AKR1C2 (P52895). Source: Structural and functional comparison of two human liver dihydrodiol dehydrogenases associated with 3 alpha-hydroxysteroid dehydrogenase activity (PMID 1554355).
  - forward direction; tissue liver; rate law Michaelis-Menten; pH 7.4, 25 °C; concentration(NADPH) 0.0001 M, concentration(4-Benzoylpyridine) 0.0005 M, kcat 0.011 s^-1
Homo sapiens: 3alpha-hydroxysteroid dehydrogenase (B-specific) (EC 1.1.1.50), AKR1C4 (P17516). Source: Structural and functional comparison of two human liver dihydrodiol dehydrogenases associated with 3 alpha-hydroxysteroid dehydrogenase activity (PMID 1554355).
  - forward direction; tissue liver; rate law Michaelis-Menten; pH 7.4, 25 °C; concentration(NADPH) 0.0001 M, concentration(4-Benzoylpyridine) 0.0005 M, kcat 0.03 s^-1
Mus musculus: With NAD(+) or NADP(+) as acceptor (EC 1.1.1), Akr1c21 (Q91WR5). Source: Mouse liver dihydrodiol dehydrogenases. Identity of the predominant and a minor form with 17 beta-hydroxysteroid dehydrogenase and aldehyde reductase (PMID 3276326).
  - forward direction; tissue liver; pH 6, 25 °C; concentration(NADPH) 8e-05 M, Vmax 8.333e-06 mol s^-1 g^-1, Km(4-Benzoylpyridine) 3e-05 M
Mus musculus: carbonyl reductase (NADPH) (EC 1.1.1.184), Cbr1 (P48758). Source: Properties and tissue distribution of mouse monomeric carbonyl reductase (PMID 9743262).
  - forward direction; tissue cerebellum; rate law Michaelis-Menten; recombinant; pH 7, 25 °C; Km(4-Benzoylpyridine) 0.0038 M, concentration(NADPH) 7.5e-05 M, Vmax 0.0003333 mol s^-1 g^-1
Oryctolagus cuniculus: carbonyl reductase (NADPH) (EC 1.1.1.184).
  - forward direction; pH 5, 25 °C; concentration(4-Benzoylpyridine) 0 to 0.001 M, concentration(NADPH) 8e-05 M, Km(4-Benzoylpyridine) 1.2e-05 M
  - forward direction; pH 5.4, 25 °C; concentration(NADPH) 8e-05 M, Km(4-Benzoylpyridine) 0.00033 M, concentration(4-Benzoylpyridine) 0 to 0.001 M
  - forward direction; pH 6, 25 °C; Km(4-Benzoylpyridine) 0.0028 M, concentration(NADPH) 8e-05 M, concentration(4-Benzoylpyridine) 0 to 0.001 M
  - forward direction; rate law Michaelis-Menten; pH 5, 25 °C; concentration(NADPH) 8e-05 M, Vmax 1.15e-05 mol s^-1 g^-1, concentration(4-Benzoylpyridine) 0 to 0.001 M, Km(4-Benzoylpyridine) 6e-06 M
  - forward direction; rate law Michaelis-Menten; pH 5.4, 25 °C; Km(4-Benzoylpyridine) 0.00033 M, Vmax 0.0001917 mol s^-1 g^-1, concentration(4-Benzoylpyridine) 0 to 0.001 M, concentration(NADPH) 8e-05 M
  - forward direction; rate law Mixed inhibition; pH 5, 25 °C; concentration(4-Benzoylpyridine) 0.001 M, concentration(Phenylpyruvate) 0 to 0.001 M, concentration(NADPH) 8e-05 M, Ki(Phenylpyruvate) 0.00013 M
  - forward direction; rate law Mixed inhibition; pH 5, 25 °C; concentration(NADPH) 8e-05 M, Ki(Homovanillate) 0.00048 M, concentration(Homovanillate) 0 to 0.001 M, concentration(4-Benzoylpyridine) 0.001 M
  - forward direction; rate law Uncompetitive inhibition; pH 5, 25 °C; concentration(Nicotinate) 0 to 0.001 M, Ki(Nicotinate) 0.00025 M, concentration(4-Benzoylpyridine) 0.001 M, concentration(NADPH) 8e-05 M
  - forward direction; rate law Mixed inhibition; pH 5, 25 °C; concentration(Benzoate) 0 to 0.001 M, concentration(4-Benzoylpyridine) 0.001 M, Ki(Benzoate) 0.00514 M, concentration(NADPH) 8e-05 M
  - forward direction; rate law Uncompetitive inhibition; pH 5.4, 25 °C; concentration(Phenylpyruvate) 0 to 0.001 M, concentration(NADPH) 8e-05 M, concentration(4-Benzoylpyridine) 0.001 M, Ki(Phenylpyruvate) 0.0012 M
  - forward direction; rate law Uncompetitive inhibition; pH 5.4, 25 °C; concentration(4-Benzoylpyridine) 0.001 M, concentration(NADPH) 8e-05 M, concentration(Homovanillate) 0 to 0.001 M, Ki(Homovanillate) 0.00057 M
  - forward direction; rate law Uncompetitive inhibition; pH 5.4, 25 °C; concentration(Nicotinate) 0 to 0.001 M, concentration(4-Benzoylpyridine) 0.001 M, Ki(Nicotinate) 0.0024 M, concentration(NADPH) 8e-05 M
  - forward direction; rate law Uncompetitive inhibition; pH 5.4, 25 °C; Ki(Benzoate) 0.00083 M, concentration(4-Benzoylpyridine) 0.001 M, concentration(Benzoate) 0 to 0.001 M, concentration(NADPH) 8e-05 M

Reaction: H+ + NADPH + 4-Benzoylpyridine <-> Unknown + NADP+ (SABIO-RK)